Candidate Homo sapiens genes, from OCR of the figure and alias matching: SHH, GSK3B, GLI2

Caption: Schematic molecular mechanism of SHH pathway regulation by HER2 in breast cancer cells
Paper: HER2-mediated GLI2 stabilization promotes anoikis resistance and metastasis of breast cancer cells. Parul Gupta, et al. Cancer Lett. ;442:68-81. PMC6311434, F7
Pathway figure: Schematic molecular mechanism of SHH pathway regulation by HER2 in breast cancer cells
